Pafah1b1, platelet-activating factor acetylhydrolase 1b, regulatory subunit 1 (Rattus norvegicus)

Lipid-related gene in the LIPID MAPS Proteome Database (LMP012787). Gene ID 83572. UniProt P63004.

Synonyms: LIS1;
Alternate names: platelet-activating factor acetylhydrolase IB subunit alpha; PAF-AH beta; LIS-1 {ECO:0000255 HAMAP-Rule:MF_03141}; PAFAH alpha {ECO:0000255 HAMAP-Rule:MF_03141}; PAF-AH alpha {ECO:0000255 HAMAP-Rule:MF_03141}; PAF-AH 45 kDa subunit {ECO:0000255 HAMAP-Rule:MF_03141}; lissencephaly-1 protein {ECO:0000255 HAMAP-Rule:MF_03141}; platelet-activating factor acetylhydrolase, isoform 1b, subunit 1; PAF acetylhydrolase 45 kDa subunit {ECO:0000255 HAMAP-Rule:MF_03141}; platelet-activating factor acetylhydrolase beta subunit (PAF-AH beta); platelet-activating factor acetylhydrolase, isoform Ib, alpha subunit 45kDa; platelet-activating factor acetylhydrolase IB subunit alpha {ECO:0000255 HAMAP-Rule:MF_03141};
Map Location: 10q24
Summary: subunit of the brain intracellular platelet-activating factor acetylhydrolase, which is composed of alpha1, alpha2, and beta subunits [RGD, Feb 2006]
Function: Required for proper activation of Rho GTPases and actin polymerization at the leading edge of locomoting cerebellar neurons and postmigratory hippocampal neurons in response to calcium influx triggered via NMDA receptors. Non-catalytic subunit of an acetylhydrolase complex which inactivates platelet- activating factor (PAF) by removing the acetyl group at the SN-2 position (By similarity). Positively regulates the activity of the minus-end directed microtubule motor protein dynein. May enhance dynein-mediated microtubule sliding by targeting dynein to the microtubule plus end. Required for several dynein- and microtubule-dependent processes such as the maintenance of Golgi integrity, the peripheral transport of microtubule fragments and the coupling of the nucleus and centrosome. Required during brain development for the proliferation of neuronal precursors and the migration of newly formed neurons from the ventricular/subventricular zone toward the cortical plate. Neuronal migration involves a process called nucleokinesis, whereby migrating cells extend an anterior process into which the nucleus subsequently translocates. During nucleokinesis dynein at the nuclear surface may translocate the nucleus towards the centrosome by exerting force on centrosomal microtubules. May also play a role in other forms of cell locomotion including the migration of fibroblasts during wound healing. {ECO:0000250, ECO:0000269 PubMed:11056532, ECO:0000269 PubMed:16144905}.
Similarity: Belongs to the WD repeat LIS1/nudF family
Similarity: Contains 1 LisH domain. {ECO:0000255 HAMAP- Rule:MF_03141}.
Similarity: Contains 7 WD repeats. {ECO:0000255 HAMAP- Rule:MF_03141}.
Subcellular Location: Cytoplasm, cytoskeleton {ECO:0000255 HAMAP- Rule:MF_03141}. Cytoplasm, cytoskeleton, microtubule organizing center, centrosome . Cytoplasm, cytoskeleton, spindle . Nucleus membrane . Note=Localizes to the plus end of microtubules and to the centrosome. May localize to the nuclear membrane. Also localizes to the microtubules of the manchette in elongating spermatids and to the meiotic spindle in spermatocytes (By similarity). Redistributes to axons during neuronal development. {ECO:0000255 HAMAP-Rule:MF_03141, ECO:0000269 PubMed:11001923, ECO:0000269 PubMed:11056530, ECO:0000269 PubMed:16481446}.
Subunit: Can self-associate. Interacts with DCX, dynactin, IQGAP1, KATNB1, NDE1, NUDC and RSN. Interacts with DISC1, and this interaction is enhanced by NDEL1. Interacts with DAB1 when DAB1 is phosphorylated in response to RELN/reelin signaling. Component of cytosolic PAF-AH IB, which is composed of PAFAH1B1 (alpha), PAFAH1B2 (beta) and PAFAH1B3 (gamma) subunits. Trimer formation is not essential for the catalytic activity of the enzyme which is contributed solely by the PAFAH1B2 (beta) and PAFAH1B3 (gamma) subunits (By similarity). Interacts with dynein and NDEL1. Interacts with ASUN (By similarity)
Tissue Specificity: Expressed in most tissues, with highest expression in brain
KEGG pathways: Ether lipid metabolism; Metabolic pathways
Reactome pathways: Cell Cycle; Cell Cycle, Mitotic; Centrosome maturation; G2/M Transition; Loss of Nlp from mitotic centrosomes; Loss of proteins required for interphase microtubule organization from the centrosome; Mitotic Anaphase; Mitotic G2-G2/M phases; Mitotic Metaphase and Anaphase; Mitotic Prometaphase; M Phase; Recruitment of mitotic centrosome proteins and complexes; Regulation of PLK1 Activity at G2/M Transition; Resolution of Sister Chromatid Cohesion; Separation of Sister Chromatids
GO function: dynein intermediate chain binding (IDA); platelet-activating factor acetyltransferase activity (TAS); protein complex binding (IPI)
GO process: acrosome assembly (IEA); actin cytoskeleton organization (IEA); adult locomotory behavior (IEA); ameboidal cell migration (IEA); brain development (IEP); brain morphogenesis (IEA); cerebral cortex neuron differentiation (IMP); corpus callosum morphogenesis (IEA); establishment of centrosome localization (IMP); establishment of mitotic spindle orientation (IEA); hippocampus development (IEA); layer formation in cerebral cortex (IEA); learning or memory (IEA); lipid catabolic process (IEA); microtubule organizing center organization (IEA); mitotic nuclear division (IEA); negative regulation of JNK cascade (IEA); negative regulation of neuron projection development (IMP); neuroblast proliferation (IEA); neuromuscular process controlling balance (IEA); neuron migration (IMP); nuclear envelope disassembly (IEA); nuclear migration (IMP); osteoclast development (IEA); positive regulation of axon extension (IMP); positive regulation of cytokine-mediated signaling pathway (IEA); positive regulation of mitotic cell cycle (IMP); protein secretion (IEA); regulation of Rho GTPase activity (IEA); retrograde axon cargo transport (IEA); stem cell division (IMP); synaptic transmission (IEA); transmission of nerve impulse (IEA); vesicle transport along microtubule (IEA)
GO component: astral microtubule (IEA); axon (IDA); cell cortex (IEA); cell leading edge (IEA); centrosome (IEA); cytosol (IDA); extracellular vesicular exosome (IEA); growth cone (IDA); kinesin complex (IDA); kinetochore (IEA); membrane (IEA); motile primary cilium (IEA); neuronal cell body (IDA); neuron projection (IDA); nuclear envelope (IDA); perinuclear region of cytoplasm (IEA); vesicle (IDA)
Domains: Dynein_regulator_LIS1; G-protein beta WD-40 repeat; LisH dimerisation motif; LisH dimerisation motif, subgroup; WD40 repeat, conserved site; WD40-repeat-containing domain; WD40/YVTN repeat-like-containing domain; WD40_repeat